(GlcNAc)2 (Man)2 (Asn)1
KEGG glycan G11711

[Properties]
Mass: 730.7 (Asn)
Composition: (GlcNAc)2 (Man)2 (Asn)1

[Cross-references]
GlyTouCan: G05108UT
JCGGDB: JCGG-STR026623

[References]
Olczak M and Watorek W. Structural analysis of N-glycans from human neutrophil azurocidin. Biochem Biophys Res Commun 293:213-9 (2002) PMID:12054586
